MNXR201591: reaction in the MetaNetX namespace

Reaction: neurotensin (MNXM1105071) + H2O (WATER) = L-tyrosyl-L-isoleucyl-L-leucine (MNXM1127694) + neurotensin(1-10) (MNXM1377190)
Mass and charge balanced.
Compounds:
- neurotensin (MNXM1105071; chebi:147362), C78H122N21O20, charge 1, SMILES CC[C@H](C)[C@H](NC(=O)[C@H](CC1=CC=C(O)C=C1)NC(=O)[C@@H]1CCCN1C(=O)[C@H](CCCNC(N)=[NH2+])NC(=O)[C@H](CCCNC(N)=[NH2+])NC(=O)[C@@H]1CCCN1C(=O)[C@H](CCCC[NH3+])NC(=O)[C@H](CC(N)=O)NC(=O)[C@H](CCC(=O)[O-])NC(=O)[C@H](CC1=CC=C(O)C=C1)NC(=O)[C@H](CC(C)C)NC(=O)[C@@H]1CCC(=O)N1)C(=O)N[C@@H](CC(C)C)C(=O)[O-]
- H2O (WATER; mnx:WATER), H2O, charge 0, SMILES [H]O[H]
- L-tyrosyl-L-isoleucyl-L-leucine (MNXM1127694; chebi:190707), C21H33N3O5, charge 0, SMILES CC[C@H](C)[C@H](NC(=O)[C@@H]([NH3+])CC1=CC=C(O)C=C1)C(=O)N[C@@H](CC(C)C)C(=O)[O-]
- neurotensin(1-10) (MNXM1377190; chebi:190705), C57H91N18O16, charge 1, SMILES CC(C)C[C@H](NC(=O)[C@@H]1CCC(=O)N1)C(=O)N[C@@H](CC1=CC=C(O)C=C1)C(=O)N[C@@H](CCC(=O)[O-])C(=O)N[C@@H](CC(N)=O)C(=O)N[C@@H](CCCC[NH3+])C(=O)N1CCC[C@H]1C(=O)N[C@@H](CCCNC(N)=[NH2+])C(=O)N[C@@H](CCCNC(N)=[NH2+])C(=O)N1CCC[C@H]1C(=O)[O-]

The same reaction in each source database:
- Rhea 71479: neurotensin + H2O = neurotensin(1-10) + L-tyrosyl-L-isoleucyl-L-leucine
